Relations of Saccharomyces cerevisiae ALG5 in KEGG, through Pathway Commons
The pairs below are inferred automatically from reactions and complexes. Any citations are for those, not for the pair itself.

ALG5 catalyses a step that follows the step catalysed by CHS1.